# Aco2, aconitase 2, mitochondrial (Rattus norvegicus)

Lipid-related gene in the LIPID MAPS Proteome Database (LMP012751). Gene ID 79250. UniProt Q9ER34.

Alternate names: aconitate hydratase, mitochondrial; citrate hydro-lyase; mitochondrial aconitase (nuclear aco2 gene);
Map Location: 7q34
EC Number: 4.2.1.3
Catalytic Activity: Citrate = isocitrate.
Cofactor: Name=[4Fe-4S] cluster; Xref=ChEBI:CHEBI:49883; Evidence= ; Note=Binds 1 [4Fe-4S] cluster per subunit. Binding of a [3Fe-4S] cluster leads to an inactive enzyme. ;
Function: Catalyzes the isomerization of citrate to isocitrate via cis-aconitate
Pathway: Carbohydrate metabolism; tricarboxylic acid cycle; isocitrate from oxaloacetate: step 2/2.
Similarity: Belongs to the aconitase/IPM isomerase family
Subcellular Location: Mitochondrion .
Subunit: Monomer
KEGG pathways: 2-Oxocarboxylic acid metabolism; Biosynthesis of amino acids; Carbon metabolism; Citrate cycle (TCA cycle); Citrate cycle (TCA cycle, Krebs cycle); Citrate cycle, first carbon oxidation, oxaloacetate => 2-oxoglutarate; Glyoxylate and dicarboxylate metabolism; Metabolic pathways
Reactome pathways: Citric acid cycle (TCA cycle); Metabolism; Pyruvate metabolism and Citric Acid (TCA) cycle; The citric acid (TCA) cycle and respiratory electron transport
GO function: 3 iron, 4 sulfur cluster binding (IDA); 4 iron, 4 sulfur cluster binding (IDA); aconitate hydratase activity (IDA); iron ion binding (IEA)
GO process: citrate metabolic process (IDA); isocitrate metabolic process (IDA); tricarboxylic acid cycle (IDA)
GO component: mitochondrion (IDA); nucleus (IEA)
Domains: Aconitase A/isopropylmalate dehydratase small subunit, swivel; Aconitase family, 4Fe-4S cluster binding site; Aconitase, mitochondrial-like; Aconitase/3-isopropylmalate dehydratase large subunit, alpha/beta/alpha; Aconitase/3-isopropylmalate dehydratase large subunit, alpha/beta/alpha, subdomain 1/3; Aconitase/3-isopropylmalate dehydratase large subunit, alpha/beta/alpha, subdomain 2; Aconitase/3-isopropylmalate dehydratase, swivel; Aconitase/isopropylmalate dehydratase